Equation: (S)-canadine + S-adenosyl-L-methionine = (S)-cis-N-methylcanadine + S-adenosyl-L-homocysteine
Left side:
- (S)-canadine: CHEBI:16592; formula C20H21NO4, charge 0; SMILES COc1ccc2c(c1OC)CN1CCc3cc4c(cc3[C@@H]1C2)OCO4
- S-adenosyl-L-methionine [S-adenosyl-L-methionine zwitterion]: CHEBI:59789; formula C15H23N6O5S, charge 1; SMILES C[S+](CC[C@H]([NH3+])C(=O)[O-])C[C@H]1O[C@@H](n2cnc3c(N)ncnc32)[C@H](O)[C@@H]1O
Right side:
- (S)-cis-N-methylcanadine: CHEBI:50540; formula C21H24NO4, charge 1; SMILES COc1ccc2c(c1OC)C[N@+]1(C)CCc3cc4c(cc3[C@@H]1C2)OCO4
- S-adenosyl-L-homocysteine [S-adenosyl-L-homocysteine zwitterion]: CHEBI:57856; formula C14H20N6O5S, charge 0; SMILES Nc1ncnc2c1ncn2[C@@H]1O[C@H](CSCC[C@H]([NH3+])C(=O)[O-])[C@@H](O)[C@H]1O
Reaction SMILES (left to right): [H][C@@]12CC3=C(CN1CCC1=C/C4=C(\C=C/12)OCO4)C(OC)=C(OC)C=C3.C[S+](CC[C@H]([NH3+])C(=O)[O-])C[C@H]1O[C@@H](N2C=NC3=C2N=CN=C3N)[C@H](O)[C@@H]1O>>[H][C@@]12CC3=C(C[N@+]1(C)CCC1=C/C4=C(\C=C/12)OCO4)C(OC)=C(OC)C=C3.NC1=NC=NC2=C1N=CN2[C@@H]1O[C@H](CSCC[C@H]([NH3+])C(=O)[O-])[C@@H](O)[C@H]1O
Status: approved, chemically balanced.
Specific form of: an (S)-7,8,13,14-tetrahydroprotoberberine + S-adenosyl-L-methionine = an (S)-cis-N-methyl-7,8,13,14-tetrahydroprotoberberine + S-adenosyl-L-homocysteine (RHEA:76067)

Enzymes curated in Swiss-Prot (4 proteins, 2 organisms):
- Eschscholzia californica (California poppy): TNMT (C3SBS8; experimental; PMID:19624470)
- Papaver somniferum (Opium poppy): T6ODM (D4N500; experimental; PMID:23928311); PODA (D4N501; experimental; PMID:23928311); TNMT (Q108P1; experimental; PMID:17389594)

Literature: PMID:17389594, PMID:19624470

Enzyme classification: EC 2.1.1.122, (S)-tetrahydroprotoberberine N-methyltransferase
Gene Ontology function: GO:0030782 (S)-tetrahydroprotoberberine N-methyltransferase activity
Cross-references: MetaCyc RXN-13806; KEGG R08789
Comment: Published in: Rueffer, M., Zumstein, G., Zenk, M.H. Partial purification and characterization of S-adenosyl-L-methionine:(S)-tetrahydroprotoberberine cis-N-methyltransferase from suspension-cultured cells of Eschscholtzia and Corydalis. Phytochemistry 29 (1990) 3727–3733. DOI:10.1016/0031-9422(90)85321-6
Rhea entry RHEA:12805.
